Pathway figure: Different agents trigger (after a priming process) the activation of the NLRP3 inflammasome-IL-1B pathway to promote atherosclerosis
Paper: Multifactorial Activation of NLRP3 Inflammasome: Relevance for a Precision Approach to Atherosclerotic Cardiovascular Risk and Disease. Andrea Baragetti, et al. Int J Mol Sci. 2020 Jun;21(12):4459. PMC7352274, F2

Caption: Different agents trigger (after a priming process) the activation of the NLRP3 inflammasome-IL-1β pathway to promote atherosclerosis. ASC, apoptosis-associated speck-like protein containing a caspase recruitment; ATP, adenosine triphosphate; CARD, caspase recruitment domain–containing protein; IL-1β, interleukin IL-1β; IL-6, interleukin 6; LRR, leucine-rich repeats; ROS, reactive oxygen radicals; TLR, Toll-like receptor.
